ERAL1 (Homo sapiens): relations recorded in PhosphoSitePlus

ERAL1 has its phosphorylation controlled by CDK2 [PMID 18847512, 20068231, 20860994, 21712546, 23186163, 23312004 and 4 more].